Pathway: tricarboxylic acid cycle
Organism: Ehrlichia canis (strain Jake)

Class: Carbohydrate metabolism

Sub-pathway: succinate from succinyl-CoA (ligase route)
Step 1 of 1: Succinate--CoA ligase [ADP-forming] subunit beta, gene sucC (Ecaj_0148), UniProt Q3YSV6, EC 6.2.1.5
  succinyl-CoA + ADP + phosphate => succinate + ATP + CoA [RHEA:17661]
  succinyl-CoA + GDP + phosphate => GTP + succinate + CoA [RHEA:22120]
  Cofactors: Mg(2+)
  Evidence for the pathway: by sequence model
